EC 2.7.7.9: UTP-glucose-1-phosphate uridylyltransferase (BRENDA) (part 2 of 7)
Reaction: UTP + alpha-D-glucose 1-phosphate = diphosphate + UDP-glucose

Protein in Sulfurisphaera tokodaii: STK_04520 (Q975F9) [Zhang 2005, Zhang 2015, Honda 2017a, Honda 2017b]
Natural substrates and products in Sulfurisphaera tokodaii: UTP + alpha-D-glucose 1-phosphate -> diphosphate + UDP-alpha-D-glucose [Zhang 2015]; UDP + alpha-D-glucose 1-phosphate -> phosphate + UDP-glucose [Honda 2017b]
Substrates and products in Sulfurisphaera tokodaii: UTP + alpha-D-glucose 1-phosphate -> diphosphate + UDP-glucose (the multifunctional enzyme also shows activity with UTP + alpha-D-glucose 1-phosphate (EC 2.7.7.24, glucose-1-phosphate thymidylyltransferase), UTP + N-acetylglucosamine 1-phosphate (EC 2.7.7.23, UDP-N-acetylglucosamine diphosphorylase), dTTP + N-acetylglucosamine 1-phosphate (N-acetylglucosamine 1-phosphate thymidylyltransferase), dCTP + alpha-D-glucose 1-phosphate (glucose-1-phosphate cytidylyltransferase), dGTP + alpha-D-glucose 1-phosphate (glucose-1-phosphate guanylyltransferase), dATP + alpha-D-glucose 1-phosphate (glucose-1-phosphate adenylyltransferase). No activity with: alpha-D-glucose 1-phosphate + dATP, alpha-D-glucose 1-phosphate + dCTP, alpha-D-glucose 1-phosphate + dGTP, UTP + alpha-D-mannose1-phosphate, UTP + alpha-D-galactose 1-phosphate, UTP + alpha-D-glucosamine 1-phosphate) [Zhang 2005]; UTP + alpha-D-glucose 1-phosphate -> diphosphate + UDP-alpha-D-glucose [Honda 2017a]; UTP + alpha-D-glucose 1-phosphate -> diphosphate + UDP-glucose [Honda 2017b]
KM in Sulfurisphaera tokodaii: 1.23 mM for alpha-D-glucose 1-phosphate (wild-type enzyme, pH 7.5, 80°C) [Honda 2017a, Honda 2017b]; 1.74 mM for alpha-D-glucose 1-phosphate (mutant enzyme Y97M, pH 7.5, 80°C) [Honda 2017a, Honda 2017b]; 2.5-3 mM for alpha-D-glucose 1-phosphate (mutant enzyme Y97N, pH 7.5, 80°C) [Honda 2017a, Honda 2017b]; 3.28 mM for alpha-D-glucose 1-phosphate (mutant enzyme Y97V, pH 7.5, 80°C) [Honda 2017a, Honda 2017b]; 1.23 mM for alpha-D-glucose 1-phosphate (wild type enzyme, at pH 7.5 and 80°C) [Honda 2017b]; 1.74 mM for alpha-D-glucose 1-phosphate (mutant enzyme Y97M, at pH 7.5 and 80°C) [Honda 2017b]; 2.5-3 mM for alpha-D-glucose 1-phosphate (mutant enzyme Y97N, at pH 7.5 and 80°C) [Honda 2017b]; 3.28 mM for alpha-D-glucose 1-phosphate (mutant enzyme Y97V, at pH 7.5 and 80°C) [Honda 2017b]
kcat in Sulfurisphaera tokodaii: 2.08 s-1 for alpha-D-glucose 1-phosphate (mutant enzyme Y97V, pH 7.5, 80°C) [Honda 2017a, Honda 2017b]; 2.97 s-1 for alpha-D-glucose 1-phosphate (wild-type enzyme, pH 7.5, 80°C) [Honda 2017a, Honda 2017b]; 14.97 s-1 for alpha-D-glucose 1-phosphate (mutant enzyme Y97M, pH 7.5, 80°C) [Honda 2017a, Honda 2017b]; 38.15 s-1 for alpha-D-glucose 1-phosphate (mutant enzyme Y97N, pH 7.5, 80°C) [Honda 2017a, Honda 2017b]; 2.08 s-1 for alpha-D-glucose 1-phosphate (mutant enzyme Y97V, at pH 7.5 and 80°C) [Honda 2017b]; 2.97 s-1 for alpha-D-glucose 1-phosphate (wild type enzyme, at pH 7.5 and 80°C) [Honda 2017b]; 14.97 s-1 for alpha-D-glucose 1-phosphate (mutant enzyme Y97M, at pH 7.5 and 80°C) [Honda 2017b]; 38.15 s-1 for alpha-D-glucose 1-phosphate (mutant enzyme Y97N, at pH 7.5 and 80°C) [Honda 2017b]
kcat/KM in Sulfurisphaera tokodaii: 0.63 mM-1 s-1 for alpha-D-glucose 1-phosphate (mutant enzyme Y97V, pH 7.5, 80°C) [Honda 2017a, Honda 2017b]; 2.41 mM-1 s-1 for alpha-D-glucose 1-phosphate (wild-type enzyme, pH 7.5, 80°C) [Honda 2017a, Honda 2017b]; 8.6 mM-1 s-1 for alpha-D-glucose 1-phosphate (mutant enzyme Y97M, pH 7.5, 80°C) [Honda 2017a, Honda 2017b]; 15.08 mM-1 s-1 for alpha-D-glucose 1-phosphate (mutant enzyme Y97N, pH 7.5, 80°C) [Honda 2017a, Honda 2017b]; 0.63 mM-1 s-1 for alpha-D-glucose 1-phosphate (mutant enzyme Y97V, at pH 7.5 and 80°C) [Honda 2017b]; 2.41 mM-1 s-1 for alpha-D-glucose 1-phosphate (wild type enzyme, at pH 7.5 and 80°C) [Honda 2017b]; 8.6 mM-1 s-1 for alpha-D-glucose 1-phosphate (mutant enzyme Y97M, at pH 7.5 and 80°C) [Honda 2017b]; 15.08 mM-1 s-1 for alpha-D-glucose 1-phosphate (mutant enzyme Y97N, at pH 7.5 and 80°C) [Honda 2017b]
Specific activity in Sulfurisphaera tokodaii: 1.57 µmol/min/mg (pH 7.5, 80°C, substrates: UTP + alpha-D-glucose 1-phosphate) [Zhang 2005]; 7.48 µmol/min/mg (pH 7.5, 80°C, substrates: diphosphate + UDP-alpha-D-glucose) [Zhang 2005]; 2 µmol/min/mg (pH 7.5, 80°C, mutant enzyme DC05 (deletion of the C-terminal 5 residues of the ST0452 protein)) [Zhang 2015]; 2.2 µmol/min/mg (pH 7.5, 80°C, wild-type enzyme enzyme) [Zhang 2015]; 2.6 µmol/min/mg (pH 7.5, 80°C, mutant enzyme DC011 (deletion of the C-terminal 11 residues of the ST0452 protein)) [Zhang 2015]; 0.66 µmol/min/mg (mutant enzyme Y97D, pH 7.5, 80°C) [Honda 2017b]; 0.98 µmol/min/mg (mutant enzyme Y97G, pH 7.5, 80°C) [Honda 2017b]; 1.03 µmol/min/mg (mutant enzyme Y97T, pH 7.5, 80°C) [Honda 2017b]; 1.09 µmol/min/mg (mutant enzyme Y97K, pH 7.5, 80°C) [Honda 2017b]; 1.22 µmol/min/mg (mutant enzyme Y97V, pH 7.5, 80°C) [Honda 2017b]; 1.74 µmol/min/mg (mutant enzyme Y97A, pH 7.5, 80°C) [Honda 2017b]; 2.18 µmol/min/mg (mutant enzyme Y97C, pH 7.5, 80°C) [Honda 2017b]; 3.35 µmol/min/mg (mutant enzyme Y97F, pH 7.5, 80°C) [Honda 2017b]; 4.08 µmol/min/mg (wild-type enzyme, pH 7.5, 80°C) [Honda 2017b]; 4.26 µmol/min/mg (mutant enzyme Y97Q, pH 7.5, 80°C) [Honda 2017b]; 4.51 µmol/min/mg (mutant enzyme Y97S, pH 7.5, 80°C) [Honda 2017b]; 9.97 µmol/min/mg (mutant enzyme Y97L, pH 7.5, 80°C) [Honda 2017b]; 10.41 µmol/min/mg (mutant enzyme Y97H, pH 7.5, 80°C) [Honda 2017b]; 11.45 µmol/min/mg (mutant enzyme Y97M, pH 7.5, 80°C) [Honda 2017b]; 16.92 µmol/min/mg (mutant enzyme Y97N, pH 7.5, 80°C) [Honda 2017b]
Variants in Sulfurisphaera tokodaii: the UTP-glucose-1-phosphate uridylyltransferase activity of mutant enzyme DC005 is reduced by 10%, as compared to that of the wild-type ST0452 protein, while the activity of DC011 is increased by 18%, indicating that the enzymatic activity in the N-terminal region is not greatly affected by truncation of the C-terminal 5 or 11 residues. The mutant enzyme DC011 (deletion of the C-terminal 11 residues of the ST0452 protein) shows little thermal stability at 80°C. The C-terminal domain of the ST0452 protein, with its LbetaH structure, appears to be essential for the formation of its trimeric form and, in turn, the high stability of the entire ST0452 protein. The deletion mutant enzymes DC021, DC031, DC041, DC071 and DC121, are produced in an insoluble form or aggregated immediately after purification. Mutant enzymes DC051 and DC171 can be expressed in a soluble form. Mutant enzyme DC051 becomes completely insoluble after 5 min treatment at 60°C, while mutant enzyme DC171 is insoluble after 5 min treatment at 70 °C [Zhang 2015]; Y97A (specific Glc-1-P UTase activity of the mutant enzyme is 2.3fold lower than the specific activity of the mutant enzyme) [Honda 2017a]; Y97C (specific Glc-1-P UTase activity of the mutant enzyme is 1.9fold lower than the specific activity of the mutant enzyme) [Honda 2017a]; Y97D (specific Glc-1-P UTase activity of the mutant enzyme is 6.2fold lower than the specific activity of the mutant enzyme) [Honda 2017a]; Y97E (mutant enzyme shows mutant enzyme shows no activity) [Honda 2017a]; Y97F (specific Glc-1-P UTase activity of the mutant enzyme is 1.2fold lower than the specific activity of the mutant enzyme) [Honda 2017a]; Y97G (specific Glc-1-P UTase activity of the mutant enzyme is 4.2fold lower than the specific activity of the mutant enzyme) [Honda 2017a]; Y97H (specific Glc-1-P UTase activity of the mutant enzyme is 2.6fold higher than the specific activity of the mutant enzyme) [Honda 2017a]; Y97I (mutant enzyme shows no activity) [Honda 2017a]; Y97K (specific Glc-1-P UTase activity of the mutant enzyme is 3.7fold lower than the specific activity of the mutant enzyme) [Honda 2017a]; Y97L (specific Glc-1-P UTase activity of the mutant enzyme is 2.4fold higher than the specific activity of the mutant enzyme) [Honda 2017a]; Y97M (specific Glc-1-P UTase activity of the mutant enzyme is 2.8fold higher than the specific activity of the mutant enzyme) [Honda 2017a]; Y97N (specific Glc-1-P UTase activity of the mutant enzyme is 4.1fold higher than the specific activity of the mutant enzyme) [Honda 2017a]
Variants in Sulfurisphaera tokodaii: Y97Q (specific Glc-1-P UTase activity of the mutant enzyme is 1.04fold higher than the specific activity of the mutant enzyme) [Honda 2017a]; Y97R (mutant enzyme shows no activity) [Honda 2017a]; Y97S (specific Glc-1-P UTase activity of the mutant enzyme is 1.1fold higher than the specific activity of the mutant enzyme) [Honda 2017a]; Y97T (specific Glc-1-P UTase activity of the mutant enzyme is 4fold lower than the specific activity of the mutant enzyme) [Honda 2017a]; Y97V (specific Glc-1-P UTase activity of the mutant enzyme is 3.34fold lower than the specific activity of the mutant enzyme) [Honda 2017a]; Y97W (mutant enzyme shows no activity) [Honda 2017a]; Y97A (activity is 2.3fold lower than that of the wild-type enzyme) [Honda 2017b]; Y97A (the mutant shows decreased glucose-1-phosphate uridylyltransferase activity compared to the wild type enzyme) [Honda 2017b]; Y97C (activity is 1.87fold lower than that of the wild-type enzyme) [Honda 2017b]; Y97D (activity is 6.2fold lower than that of the wild-type enzyme) [Honda 2017b]; Y97D (the mutant shows decreased glucose-1-phosphate uridylyltransferase activity compared to the wild type enzyme) [Honda 2017b]; Y97E (inactive) [Honda 2017b]; Y97F (activity is 1.2fold lower than that of the wild-type enzyme) [Honda 2017b]; Y97F (the mutant shows decreased glucose-1-phosphate uridylyltransferase activity compared to the wild type enzyme) [Honda 2017b]; Y97G (activity is 4.2fold lower than that of the wild-type enzyme) [Honda 2017b]; Y97G (the mutant shows decreased glucose-1-phosphate uridylyltransferase activity compared to the wild type enzyme) [Honda 2017b]; Y97H (activity is 1.6fold lower than that of the wild-type enzyme) [Honda 2017b]; Y97H (the mutant shows increased glucose-1-phosphate uridylyltransferase activity compared to the wild type enzyme) [Honda 2017b]; Y97I (inactive) [Honda 2017b]; Y97I (the mutant shows decreased glucose-1-phosphate uridylyltransferase activity compared to the wild type enzyme) [Honda 2017b]; Y97K (activity is 3.7fold lower than that of the wild-type enzyme) [Honda 2017b]; Y97K (the mutant shows decreased glucose-1-phosphate uridylyltransferase activity compared to the wild type enzyme) [Honda 2017b]; Y97L (activity is 2.4fold higher than that of the wild-type enzyme) [Honda 2017b]; Y97L (the mutant shows increased glucose-1-phosphate uridylyltransferase activity compared to the wild type enzyme) [Honda 2017b]; Y97M (activity is 2.8fold higher than that of the wild-type enzyme) [Honda 2017b]
Variants in Sulfurisphaera tokodaii: Y97M (the mutant shows increased glucose-1-phosphate uridylyltransferase activity compared to the wild type enzyme) [Honda 2017b]; Y97N (activity is 4.1fold higher than that of the wild-type enzyme) [Honda 2017b]; Y97N (the mutant shows increased glucose-1-phosphate uridylyltransferase activity compared to the wild type enzyme) [Honda 2017b]; Y97P (inactive) [Honda 2017b]; Y97Q (activity is 1.04fold higher than that of the wild-type enzyme) [Honda 2017b]; Y97Q (the mutant shows increased glucose-1-phosphate uridylyltransferase activity compared to the wild type enzyme) [Honda 2017b]; Y97R (inactive) [Honda 2017b]; Y97S (activity is 1.1fold higher than that of the wild-type enzyme) [Honda 2017b]; Y97S (the mutant shows increased glucose-1-phosphate uridylyltransferase activity compared to the wild type enzyme) [Honda 2017b]; Y97T (activity is 3.96fold lower than that of the wild-type enzyme) [Honda 2017b]; Y97T (the mutant shows decreased glucose-1-phosphate uridylyltransferase activity compared to the wild type enzyme) [Honda 2017b]; Y97V (activity is 3.34fold lower than that of the wild-type enzyme) [Honda 2017b]; Y97V (the mutant shows decreased glucose-1-phosphate uridylyltransferase activity compared to the wild type enzyme) [Honda 2017b]; Y97W (inactive) [Honda 2017b]
Subunits in Sulfurisphaera tokodaii: trimer (the C-terminal domain of the ST0452 protein, with its LbetaH structure, appears to be essential for the formation of its trimeric form) [Zhang 2015]
pH optimum in Sulfurisphaera tokodaii: 7.5 (assay at) [Zhang 2005, Zhang 2015]; 7.5 (assay atz) [Honda 2017a]
Temperature optimum in Sulfurisphaera tokodaii: 80 °C (assay at) [Zhang 2005, Zhang 2015, Honda 2017a]
Thermal stability in Sulfurisphaera tokodaii: 80 °C (mutant enzyme DC005 shows the same thermostability as wild-type ST0452 protein, whereas mutant enzyme DC011 denatures and becomes insoluble form by 5-min treatment at 80 °C. The C-terminal domain of the ST0452 protein, with its LbetaH structure, appears to be essential for the formation of its trimeric form and, in turn, the high stability of the entire ST0452 protein) [Zhang 2015]
Cloning in Sulfurisphaera tokodaii: expression in Escherichia coli, wild-type and truncated enzyme form lacking the 170-residues C-terminal domain [Zhang 2005]; expressed in Escherichia coli strain BL21-Codon Plus(DE3)-RIL [Zhang 2015]; expressed in Escherichia coli BL21-CodonPlus(DE3)-RIPL cells [Honda 2017b]; expression in Escherichia coli [Honda 2017b]
Purification in Sulfurisphaera tokodaii: His SpinTrap Talon column chromatography [Honda 2017b]
Names used in Sulfurisphaera tokodaii: ST0452 (locus name) [Zhang 2005]; GlcNAc-1-P UTase [Zhang 2015, Honda 2017b]; ST0452 protein [Zhang 2015, Honda 2017b]; STK_04520 (locus name) [Zhang 2015]; Glc-1-P UTase [Honda 2017a, Honda 2017b]; ST0452 [Honda 2017a]; ST0452 (bifunctional enzyme exhibiting sugar-1-phosphate nucleotidylyltransferase and amino-sugar-1-phosphate acetyltransferase activities) [Honda 2017b]; sugar-1-P NTase [Honda 2017b]; sugar-1-phosphate nucleotidylyltransferase [Honda 2017b]

Protein in Bos taurus: cow [Aksamit 1972]; male calf [Hopper 1973]; crystallized liver enzyme [Turnquist 1974b]; studied in [Turnquist 1973]
Reaction and mechanism in Bos taurus: UTP + alpha-D-glucose 1-phosphate = diphosphate + UDP-glucose (mechanism) [Turnquist 1973]
Natural substrates and products in Bos taurus: UTP + alpha-D-glucose 1-phosphate <=> diphosphate + UDP-glucose (product: activation of glucosyl residues for glycogen synthesis, participates in synthesis of numerous compounds including cell wall polymers in higher plants and microorganisms, starch, trehalose, glycosides, glycolipids, heparin, microbial antigens, lactose, glucuronides, and rhamnose) [Turnquist 1973]
Substrates and products in Bos taurus: UTP + alpha-D-glucose 1-phosphate <=> diphosphate + UDP-glucose [Aksamit 1972, Hopper 1973, Turnquist 1974b, Turnquist 1973]; diphosphate + TDP-glucose <=> TTP + alpha-D-glucose 1-phosphate (poor substrate) [Turnquist 1974b, Turnquist 1973]; diphosphate + UDP-xylose <=> UTP + D-xylose 1-phosphate (poor substrate) [Turnquist 1974b, Turnquist 1973]; UTP + alpha-D-galactose 1-phosphate <=> diphosphate + UDP-galactose (about 15% of the activity with UDP-glucose) [Turnquist 1974b]; diphosphate + CDP-glucose <=> CTP + alpha-D-glucose 1-phosphate (calf and human liver, poor substrate) [Turnquist 1973]; diphosphate + GDP-glucose <=> GTP + alpha-D-glucose 1-phosphate (calf and human liver, poor substrate) [Turnquist 1973]; diphosphate + TDP-glucose <=> TTP + alpha-D-glucose 1-phosphate (calf and human liver) [Turnquist 1973]; diphosphate + UDP-mannose <=> UTP + D-mannose 1-phosphate (calf and human liver, poor substrate) [Turnquist 1973]; diphosphate + UDP-xylose <=> UTP + D-xylose 1-phosphate (calf and human liver) [Turnquist 1973]; UTP + alpha-D-galactose 1-phosphate <=> diphosphate + UDP-galactose (reverse reaction: calf and human liver) [Turnquist 1973]
Metals and ions in Bos taurus: Mg2+ (requirement) [Aksamit 1972, Turnquist 1974b, Turnquist 1973]; Mg2+ (activation) [Aksamit 1972, Hopper 1973]; Ca2+ (activation) [Turnquist 1974b]; Ca2+ (28% as effective as Mg2+ at 1 mM) [Turnquist 1974b]; Co2+ (activation) [Turnquist 1974b]; Co2+ (75% activity at 2 mM) [Turnquist 1974b]; Mn2+ (maximal activity at 1 mM) [Turnquist 1974b]; Co2+ (about 25% as effective as Mg2+) [Turnquist 1973]; Mn2+ (activation) [Turnquist 1973]; Mn2+ (about 25% as effective as Mg2+) [Turnquist 1973]; Ni2+ (about 25% as effective as Mg2+) [Turnquist 1973]
Activators (+) in Bos taurus: no effect of PCMB, iodoacetate, 2-mercaptoethanol or DTT [Aksamit 1972]; 2-mercaptoethanol [Turnquist 1974b, Turnquist 1973]
Inhibitors (-) in Bos taurus: alpha-D-glucose 1-phosphate (product inhibition) [Aksamit 1972]; Mg-diphosphate (product inhibition) [Aksamit 1972]; MgUTP2- [Aksamit 1972]; no effect of PCMB, iodoacetate, 2-mercaptoethanol or DTT [Aksamit 1972]; sucrose (54% inhibition at 2%) [Aksamit 1972]; UTP (MgUTP2-) [Aksamit 1972]; alpha-D-galactose 1-phosphate (no inhibition) [Hopper 1973]; inhibition kinetics for UDP-sugars; little or no inhibition by alpha-D-mannose 1-phosphate, alpha-D-xylose 1-phosphate or alpha-D-glucuronic acid 1-phosphate [Hopper 1973]; UDP-D-mannose [Hopper 1973]; UDP-galactose (14% inhibition at 0.35 mM) [Hopper 1973]; UDP-galacturonic acid (48% inhibition at 0.43 m) [Hopper 1973]; UDP-glucose (87% inhibition at 0.08 mM) [Hopper 1973]; UDP-glucuronic acid (56% inhibition at 0.45 mM) [Hopper 1973]; UDP-mannose (23% inhibition at 0.45 mM) [Hopper 1973]; UDP-xylose (32% inhibition at 0.36 mM) [Hopper 1973]; alpha-D-galactose 1-phosphate [Turnquist 1974b]; UDP-galactose [Turnquist 1974b]; alpha-D-galactose 1-phosphate (at high concentrations) [Turnquist 1973]; D-galactosamine [Turnquist 1973]; phosphate [Turnquist 1973]
Ki in Bos taurus: inhibition kinetics [Aksamit 1972]; 0.135 mM for alpha-D-glucose 1-phosphate (pH 8.0, 30°C) [Aksamit 1972]; 0.42 mM for MgUTP2- (pH 8.0, 30°C) [Aksamit 1972]; 0.005 mM for UDP-D-glucose (pH 7.5, 30°C) [Hopper 1973]; 0.15 mM for UDP-D-glucuronic acid (pH 7.5, 30°C) [Hopper 1973]; 0.21 mM for UDP-D-galacturonic acid (pH 7.5, 30°C) [Hopper 1973]; 0.24 mM for UDP-D-xylose (pH 7.5, 30°C) [Hopper 1973]; 4.8 mM for UDP-D-galactose (pH 7.5, 30°C) [Hopper 1973]; 9.6 mM for UDP-D-mannose (pH 7.5, 30°C) [Hopper 1973]; inhibition constants of various organisms [Turnquist 1973]
KM in Bos taurus: kinetics [Aksamit 1972]; 0.03-0.048 mM for alpha-D-glucose 1-phosphate (pH 7.5, 30°C) [Hopper 1973]; 0.1-0.2 mM for UTP (pH 7.5, 30°C) [Hopper 1973]; 0.03-0.048 mM for alpha-D-glucose 1-phosphate [Turnquist 1974b]; 0.05-0.066 mM for UDP-glucose [Turnquist 1974b]; 0.055-0.08 mM for alpha-D-glucose 1-phosphate [Turnquist 1974b]; 0.084 mM for diphosphate [Turnquist 1974b]; kinetic parameters of various organisms, pH 8.0, overview [Turnquist 1973]
Specific activity in Bos taurus: 16 µmol/min/mg (purified enzyme) [Aksamit 1972]; 8.95 µmol/min/mg (partially purified enzyme) [Hopper 1973]; 200 µmol/min/mg [Turnquist 1974b]
Localisation in Bos taurus: cytosol (predominantly, plant or animal cells) [Turnquist 1973]
Source tissue in Bos taurus: mammary gland [Aksamit 1972, Turnquist 1973]; liver [Hopper 1973, Turnquist 1974b, Turnquist 1973]; tissue distribution [Turnquist 1973]; most abundant in tissues which display active polysaccharide synthesis [Turnquist 1973]
Subunits in Bos taurus: octamer (8 * 60000, SDS-PAGE) [Turnquist 1974b, Turnquist 1973]
Molecular weight in Bos taurus: 500000 Da (sucrose density gradient centrifugation) [Aksamit 1972]; 60000 Da (8 * 60000, SDS-PAGE) [Turnquist 1974b, Turnquist 1973]; 480000 Da (sucrose density gradient centrifugation) [Turnquist 1974b, Turnquist 1973]; 480000 Da (multimers of this 480000 MW species exist, ultracentrifugation studies) [Turnquist 1973]
pH optimum in Bos taurus: 8 (assay at) [Aksamit 1972]; 7.5 (assay at) [Hopper 1973]; 7-9.5 (broad) [Turnquist 1974b]; 8-9 (bovine mammary gland, human erythrocytes) [Turnquist 1973]; 8.5 [Turnquist 1973]
Temperature optimum in Bos taurus: 23 °C (assay at) [Aksamit 1972]; 30 °C (assay at) [Aksamit 1972, Hopper 1973]
pH stability in Bos taurus: 3 (4°C, 80% loss of activity immediately) [Aksamit 1972]; 4 (4°C, t1/2: 2 days) [Aksamit 1972]; 5 (86 days, 4°C, 70% loss of activity) [Aksamit 1972]; 6.5-7.5 (86 days, 4°C, stable) [Aksamit 1972]; 7.5-9 (30 min, stable at 50°C, in 0.25 M potassium phosphate buffer) [Aksamit 1972]
Thermal stability in Bos taurus: 50 °C (30 min, stable in 0.25 M potassium phosphate buffer, pH 7.5-9.0) [Aksamit 1972]; 52 °C (30 min, 70% loss of activity, 0.25 M potassium phosphate buffer, pH 7.5-9.0) [Aksamit 1972]; 60 °C (5 min, inactivation) [Aksamit 1972]
Stability in Bos taurus: SH-reagents have no effect on enzyme stability [Aksamit 1972]
Storage in Bos taurus: -20°C, crude acetone powder, desiccated storage, 2 years [Aksamit 1972]; PCMB, DTT, iodoacetate or 2-mercaptoethanol does not affect storage stability [Aksamit 1972]
Crystal structure in Bos taurus: from ammonium sulfate precipitate [Turnquist 1974b, Turnquist 1973]
Purification in Bos taurus: 533fold, multiple forms [Aksamit 1972]; partial [Hopper 1973]; from liver [Turnquist 1973]

Protein in Arabidopsis thaliana: gene Ugp, inducible by exogenous sucrose, light and cold stress; ecotype Columbia for wild-type, ecotype Bensheim for transgenic plants [Ciereszko 2001]; wild type, Pi-deficient mutant, Pi-excess mutant [Ciereszko 2005]; UGP2 (Q9M9P3) [McCoy 2007, Decker 2018]; UGP1 (P57751), UGP2 (Q9M9P3) (UGP1 (P57751): syncytia induced by nematode Heterodera schachtii; UGP2 (Q9M9P3): syncytia induced by nematode Heterodera schachtii) [Siddique 2009]; UGP1 (P57751), UGP2 (Q9M9P3) [Meng 2008, Decker 2017]; UGP1 (P57751), UGP3 (Q94B70) [Meng 2009b]; UGP3 (Q94B70) [Okazaki 2009]; var. Landsberg erecta, gene UGP1, a sucrose-induced gene [Chivasa 2013]; studied in [Shimojima 2011]
Natural substrates and products in Arabidopsis thaliana: regulation [Ciereszko 2001]; UTP + alpha-D-glucose 1-phosphate <=> diphosphate + UDP-glucose [Ciereszko 2001, Shimojima 2011]; UTP + alpha-D-glucose 1-phosphate -> diphosphate + UDP-glucose [Decker 2017]
Substrates and products in Arabidopsis thaliana: UTP + alpha-D-glucose 1-phosphate <=> UDP-glucose + diphosphate [Meng 2008]; UTP + alpha-D-glucose 1-phosphate -> UDP-glucose + diphosphate (14.2% activity with galactose-1-phosphate) [Okazaki 2009]
Metals and ions in Arabidopsis thaliana: Mg2+ (absolute requirement for activity) [Okazaki 2009]
Activators (+) in Arabidopsis thaliana: enzyme expression is inducible by exogenous sucrose, light and cold stress [Ciereszko 2001]; sucrose (activates) [Ciereszko 2001]; sucrose (inducible by) [Ciereszko 2001]
Inhibitors (-) in Arabidopsis thaliana: diphosphate (with 0.25 mM 57% activity, with 1 mM 11% activity, with 10 mM 1.5% activity) [Okazaki 2009]; structure-activity relationship of the salicylimide derived inhibitors [Decker 2018]
KM in Arabidopsis thaliana: 0.03 mM for diphosphate (pyrophosphorolysis) [Meng 2008]; 0.04 mM for UDP-glucose (pyrophosphorolysis) [Meng 2008]; 0.06 mM for UDP-glucose (pyrophosphorolysis) [Meng 2008]; 0.07 mM for diphosphate (pyrophosphorolysis) [Meng 2008]; 0.08 mM for UTP (UDP-glucose synthesis) [Meng 2008]; 0.14 mM for alpha-D-glucose 1-phosphate (UDP-glucose synthesis) [Meng 2008]; 0.17 mM for UTP (UDP-glucose synthesis) [Meng 2008]; 0.36 mM for alpha-D-glucose 1-phosphate (UDP-glucose synthesis) [Meng 2008]; 0.031 mM for UTP [Okazaki 2009]; 0.24 mM for alpha-D-glucose 1-phosphate [Okazaki 2009]
Specific activity in Arabidopsis thaliana: the UGPase protein content and enzyme activity in the Pi-deficient mutant is about twice as high as in wild type and Pi-excess mutants, regardless of the light/dark conditions [Ciereszko 2005]; 340 µmol/min/mg (UDP-glucose synthesis) [Meng 2008]; 385 µmol/min/mg (UDP-glucose synthesis) [Meng 2008]; 510 µmol/min/mg (pyrophosphorolysis) [Meng 2008]; 715 µmol/min/mg (pyrophosphorolysis) [Meng 2008]
Function in Arabidopsis thaliana: metabolism (involved in sulfolipid synthesis) [Okazaki 2009]; metabolism (UGP2 is unable to replace UGP1 in the UGP1 knockout lines, even though it bears similar metabolic functions to UGP. The majority of proteins that are responsive to FB1 treatment are located in the chloroplast and have functions associated with photosynthesis) [Chivasa 2013]; physiological function (the enzyme is a critical factor that regulates FB1-induced programmed cell death, an active form of cell suicide that is tightly regulated at the genetic level, only being activated when required, mechanism, overview) [Chivasa 2013]; malfunction (lack of sulfoquinovosyldiacylglycerol in the Arabidopsis ugp3 knockout mutant. The mutant does not show significant differences in glycosides and saccharides between wild type and ugp3 mutants) [Shimojima 2011]; metabolism (the enzyme is important in sulfoquinovosyldiacylglycerol, SQDG, biosynthesis in chloroplasts together with UDP-sulfoquinovose synthase, SQD1 EC 3.13.1.1, and SQDG synthase, SQD2, mechanism for SQDG biosynthesis, overview. Sulfoquinovosyldiacylglycerol is the only sulfur-containing anionic glycerolipid, a relatively minor relatively minor, and is the least prevalent component of photosynthetic membrane lipids. The function of SQDG under phosphate-limited growth conditions is highly correlated with the regulation of other plant glycerolipid biosyntheses. UGP3 is not involved in the biosynthesis of secondary metabolites and cellulose, but rather is likely to be specifically involved in SQDG synthesis) [Shimojima 2011]; physiological function (UGP3 is a plastid UDP-glucose pyrophosphorylase that supplies UDP-glucose to UDP-sulfoquinovose synthase, SQD1, in plastids) [Shimojima 2011]
Expression in Arabidopsis thaliana: up-regulated (phosphate starvation) [Okazaki 2009]; up-regulated (UGP1 expression is up-regulated by sucrose in Arabidopsis leaves) [Chivasa 2013]
Localisation in Arabidopsis thaliana: chloroplast [Okazaki 2009, Chivasa 2013]; chloroplast stroma (UGP3 is a soluble plastid UDP-glucose pyrophosphorylase converts glucose-1-phosphate to UDP-glucose in the stroma) [Shimojima 2011]
Source tissue in Arabidopsis thaliana: root [Siddique 2009, Meng 2009b]; seedling [Siddique 2009]; cauline leaf [Meng 2009b]; flower [Meng 2009b]; leaf [Meng 2009b, Chivasa 2013]; silique [Meng 2009b]; stem [Meng 2009b]; cell suspension culture [Chivasa 2013]
Variants in Arabidopsis thaliana: construction of transgenic plants, with increased or deleted expression of enzyme, study of sucrose effects on the enzyme and gene Ugp, respectively [Ciereszko 2001]; UGP2 is unable to replace UGP1 in UGP1 knockout lines [Chivasa 2013]
Subunits in Arabidopsis thaliana: monomer (53000, native PAGE and SDS-PAGE, calculated without His-tag: 51600 Da) [Meng 2008]; monomer (53000, native PAGE and SDS-PAGE, calculated without His-tag: 51700 Da) [Meng 2008]
Molecular weight in Arabidopsis thaliana: 53000 Da (53000, native PAGE and SDS-PAGE, calculated without His-tag: 51600 Da) [Meng 2008]; 53000 Da (53000, native PAGE and SDS-PAGE, calculated without His-tag: 51700 Da) [Meng 2008]
Temperature optimum in Arabidopsis thaliana: 21 °C (assay at) [Ciereszko 2001]
pI in Arabidopsis thaliana: 6.1 (calculated for recombinant protein) [Meng 2008]; 6.14 (calculated for recombinant protein) [Meng 2008]
Crystal structure in Arabidopsis thaliana: uncomplexed enzyme and in presence of UTP and UDP-glucose. Structures show a carboxy-terminal beta-helix domain in a unique orientation. The nucleotide binding loop and the carboxy-terminal domain, including the possible catalytically important K360, move in and out of the active site in a concerted fashion [McCoy 2007]
Cloning in Arabidopsis thaliana: expression in Agrobacterium tumefaciens [Siddique 2009]; His-tagged version expressed in Escherichia coli BL21 (DE3) [Meng 2008]; His-tagged version expressed in Escherichia coli C41(DE3) [Okazaki 2009]; UGP3 is highly coexpressed with SQD1 and SQD2 [Shimojima 2011]; overexpression in Escherichia coli [Decker 2017]
Purification in Arabidopsis thaliana: immobilized metal ion adsorption chromatography [Meng 2008]; metal chelation chromatography [Okazaki 2009]
Names used in Arabidopsis thaliana: UGPase [Ciereszko 2001]; UDP-glucose pyrophosphorylase [Siddique 2009, Meng 2008, Chivasa 2013, Decker 2017, Decker 2018]; UDP-glucose pyrophosphorylase UGP1 [Meng 2009b]; UDP-glucose pyrophosphorylase UGP2 [Meng 2009b]; UDP-glucose pyrophosphorylase UGP3 [Okazaki 2009]; UDP-glucose pyrophosphorylase 1 [Chivasa 2013]; UGP1 [Chivasa 2013]; plastid UDP-glucose pyrophosphorylase [Shimojima 2011]; UGP3 [Shimojima 2011]; UGPase1 [Decker 2017, Decker 2018]; UGPase2 [Decker 2017, Decker 2018]

References:
[Aksamit 1972] Aksamit, R.R.; Ebner, K.E. Purification, properties and kinetic analysis of UDP-glucose pyrophosphorylase from bovine mammary tissue (1972), Biochim. Biophys. Acta, 268, 102-112.
[Hopper 1973] Hopper, J.E.; Dickinson, D.B. Sugar nucleotide inhibition of UDP-glucose pyrophosphorylase from calf liver (1973), Biochim. Biophys. Acta, 309, 307-317.
[Turnquist 1974b] Turnquist, R.L.; Gillett, T.A.; Hansen, R.G. Uridine diphosphate glucose pyrophosphorylase. Crystallization and properties of the enzyme from rabbit liver and species comparisons (1974), J. Biol. Chem., 249, 7695-7700.
[Turnquist 1973] Turnquist, R.L.; Hansen, R.G. Uridine diphosphoryl glucose pyrophosphorylase (1973), The Enzymes, 3rd. Ed. (Boyer, P. D. , ed. ), 8, 51-71.
[Ciereszko 2001] Ciereszko, I.; Johansson, H.; Kleczkowski, L.A. Sucrose and light regulation of a cold-inducible UDP-glucose pyrophosphorylase gene via a hexokinase-independent and abscisic acid-insensitive pathway in Arabidopsis (2001), Biochem. J., 354, 67-72.
[Zhang 2005] Zhang, Z.; Tsujimura, M.; Akutsu, J.; Sasaki, M.; Tajima, H.; Kawarabayasi, Y. Identification of an extremely thermostable enzyme with dual sugar-1-phosphate nucleotidylyltransferase activities from an acidothermophilic archaeon, Sulfolobus tokodaii strain 7 (2005), J. Biol. Chem., 280, 9698-9705.
[Ciereszko 2005] Ciereszko, I.; Johansson, H.; Kleczkowski, L.A. Interactive effects of phosphate deficiency, sucrose and light/dark conditions on gene expression of UDP-glucose pyrophosphorylase in Arabidopsis (2005), J. Plant Physiol., 162, 343-353.
[McCoy 2007] McCoy, J.G.; Bitto, E.; Bingman, C.A.; Wesenberg, G.E.; Bannen, R.M.; Kondrashov, D.A.; Phillips, G.N. Structure and dynamics of UDP-glucose pyrophosphorylase from Arabidopsis thaliana with bound UDP-glucose and UTP (2007), J. Mol. Biol., 366, 830-841.
[Siddique 2009] Siddique, S.; Endres, S.; Atkins, J.M.; Szakasits, D.; Wieczorek, K.; Hofmann, J.; Blaukopf, C.; Urwin, P.E.; Tenhaken, R.; Grundler, F.M.; Kreil, D.P.; Bohlmann, H. Myo-inositol oxygenase genes are involved in the development of syncytia induced by Heterodera schachtii in Arabidopsis roots (2009), New Phytol., 184, 457-472.
[Meng 2008] Meng, M.; Wilczynska, M.; Kleczkowski, L.A. Molecular and kinetic characterization of two UDP-glucose pyrophosphorylases, products of distinct genes, from Arabidopsis (2008), Biochim. Biophys. Acta, 1784, 967-972.
[Meng 2009b] Meng, M.; Geisler, M.; Johansson, H.; Harholt, J.; Scheller, H.V.; Mellerowicz, E.J.; Kleczkowski, L.A. UDP-glucose pyrophosphorylase is not rate limiting, but is essential in Arabidopsis (2009), Plant Cell Physiol., 50, 998-1011.
[Okazaki 2009] Okazaki, Y.; Shimojima, M.; Sawada, Y.; Toyooka, K.; Narisawa, T.; Mochida, K.; Tanaka, H.; Matsuda, F.; Hirai, A.; Hirai, M.Y.; Ohta, H.; Saito, K. A chloroplastic UDP-glucose pyrophosphorylase from Arabidopsis is the committed enzyme for the first step of sulfolipid biosynthesis (2009), Plant Cell, 21, 892-909.
[Chivasa 2013] Chivasa, S.; Tome, D.F.; Slabas, A.R. UDP-glucose pyrophosphorylase is a novel plant cell death regulator (2013), J. Proteome Res., 12, 1743-1753.
[Shimojima 2011] Shimojima, M. Biosynthesis and functions of the plant sulfolipid (2011), Prog. Lipid Res., 50, 234-239.
[Zhang 2015] Zhang, Z.; Shimizu, Y.; Kawarabayasi, Y. Characterization of the amino acid residues mediating the unique amino-sugar-1-phosphate acetyltransferase activity of the archaeal ST0452 protein (2015), Extremophiles, 19, 417-427.
[Honda 2017a] Honda, Y.; Zang, Q.; Shimizu, Y.; Dadashipour, M.; Zhang, Z.; Kawarabayasi, Y. Increasing the thermostable sugar-1-phosphate nucleotidylyltransferase activities of the archaeal ST0452 protein through site saturation mutagenesis of the 97th amino acid position (2017), Appl. Environ. Microbiol., 83, e02291 .
[Honda 2017b] Honda, Y.; Zang, Q.; Shimizu, Y.; Dadashipour, M.; Zhang, Z.; Kawarabayasi, Y. Increasing the thermostable sugar-1-phosphate nucleotidylyltransferase activities of the archaeal ST0452 protein through site saturation mutagenesis of the 97th amino acid position (2017), Appl. Environ. Microbiol., 83, e02291-16 .
[Decker 2017] Decker, D.; Oeberg, C.; Kleczkowski, L.A. Identification and characterization of inhibitors of UDP-glucose and UDP-sugar pyrophosphorylases for in vivo studies (2017), Plant J., 90, 1093-1107 .
[Decker 2018] Decker, D.; ึberg, C.; Kleczkowski, L. The structure-activity relationship of the salicylimide derived inhibitors of UDP-sugar producing pyrophosphorylases (2018), Plant Signal. Behav., 13, e1507406 .